Reaction: H+ + NADPH + O2 + 13(1)-Oxo-magnesium-protoporphyrin IX 13-monomethyl ester <-> 2 H2O + NADP+ + Divinylprotochlorophyllide (SABIO-RK)